Signaling pathway regulating dehiscence in Arabidopsis
Evolution of the fruit endocarp: molecular mechanisms underlying adaptations in seed protection and dispersal strategies. Chris Dardick, et al. Front Plant Sci. 2014;5:284. PMC4070412, F5

Signaling pathway regulating dehiscence in Arabidopsis. Model depicting the hierarchy of transcription factors that control tissue patterning in the valve margin and replum.
